mir211 (ZFIN:ZDB-MIRNAG-041228-2)
Organism: Danio rerio
Type: Gene Ontology causal activity model

Annotated activities:
- ZDB-MIRNAG-041228-2 acts causally upstream of or within miRNA-mediated post-transcriptional gene silencing [author statement without traceable support: PMID 12624257]
- ZDB-MIRNAG-041228-2 has no recorded molecular function [no data found: GO_REF:0000015]
Other statements:
- ZDB-MIRNAG-041228-2 has no recorded location [no data found: GO_REF:0000015]